Reaction catalysed:
- (-)-menthol + UDP-alpha-D-glucose = (-)-menthyl beta-D-glucoside + UDP + H(+)
Rhea reactions: (-)-menthol + UDP-alpha-D-glucose = (-)-menthyl beta-D-glucoside + UDP + H(+) (RHEA:11520)

This is EC 2.4.1.127, monoterpenol beta-glucosyltransferase.
Class: Transferases (EC 2.-.-.-) > Glycosyltransferases (EC 2.4.-.-) > Hexosyltransferases (EC 2.4.1.-)
Comments:
- (+)-Neomenthol can also act as acceptor.
